DIAPH2
Organism: Homo sapiens
Identifier: O60879
Protein name: Protein diaphanous homolog 2

Regulation collected from pathway and interaction resources:
AURKB (Aurora kinase B) activates DIAPH2 [PhosphoSite, SIGNOR, iPTMnet; PMID 21397845]
Signalling regulators without a cited paper, each activates DIAPH2: MTG1 [Cui2007, Wang]; RHOA [Wang]
AR (Androgen receptor) regulates transcription of DIAPH2 [HTRIdb; PMID 20610535]
FOXP3 (Forkhead box protein P3) regulates transcription of DIAPH2 [HTRIdb; PMID 20554955]
hsa-miR-10b* targets the mRNA of DIAPH2 [miRTarBase; PMID 32276641]
Phosphorylation at Thr66 by AURKB [PhosphoSite]
Phosphorylation at Ser189 by AURKB [PhosphoSite]
Phosphorylation at Ser196 by AURKB [SIGNOR; PMID 21397845]
Phosphorylation at Ser813 by AURKB [PhosphoSite]
Phosphorylation at Thr875 by AURKB [PhosphoSite]
Binding partners, no direction known: CDC42 [SPIKE; PMID 20936779]

Intercellular roles and location: intracellular